RHEA:84387: (3R)-hydroxy-(7Z,10Z,13Z,16Z)-docosatetraenoyl-CoA + NAD(+) = (7Z,10Z,13Z,16Z)-3-oxodocosatetraenoyl-CoA + NADH + H(+)

Participants:
- (3R)-hydroxy-(7Z,10Z,13Z,16Z)-docosatetraenoyl-CoA [(3R,7Z,10Z,13Z,16Z)-3-hydroxydocosatetraenoyl-CoA(4−)]: CHEBI:76415; formula C43H66N7O18P3S, charge -4; SMILES CCCCC/C=C\C/C=C\C/C=C\C/C=C\CCC[C@@H](O)CC(=O)SCCNC(=O)CCNC(=O)[C@H](O)C(C)(C)COP(=O)([O-])OP(=O)([O-])OC[C@H]1O[C@@H](n2cnc3c(N)ncnc32)[C@H](O)[C@@H]1OP(=O)([O-])[O-]
- NAD(+) [NAD(1−)]: CHEBI:57540; formula C21H26N7O14P2, charge -1; SMILES NC(=O)c1ccc[n+]([C@@H]2O[C@H](COP(=O)([O-])OP(=O)([O-])OC[C@H]3O[C@@H](n4cnc5c(N)ncnc54)[C@H](O)[C@@H]3O)[C@@H](O)[C@H]2O)c1
- (7Z,10Z,13Z,16Z)-3-oxodocosatetraenoyl-CoA [(7Z,10Z,13Z,16Z)-3-oxodocosatetraenoyl-CoA(4−)]: CHEBI:73852; formula C43H64N7O18P3S, charge -4; SMILES CCCCC/C=C\C/C=C\C/C=C\C/C=C\CCCC(=O)CC(=O)SCCNC(=O)CCNC(=O)[C@H](O)C(C)(C)COP(=O)([O-])OP(=O)([O-])OC[C@H]1O[C@@H](n2cnc3c(N)ncnc32)[C@H](O)[C@@H]1OP(=O)([O-])[O-]
- NADH [NADH(2−)]: CHEBI:57945; formula C21H27N7O14P2, charge -2; SMILES NC(=O)C1=CN([C@@H]2O[C@H](COP(=O)([O-])OP(=O)([O-])OC[C@H]3O[C@@H](n4cnc5c(N)ncnc54)[C@H](O)[C@@H]3O)[C@@H](O)[C@H]2O)C=CC1
- H(+) [hydron]: CHEBI:15378; formula H, charge 1; SMILES [H+]
Reaction SMILES (left to right): CCCCC/C=C\C/C=C\C/C=C\C/C=C\CCC[C@@H](O)CC(=O)SCCNC(=O)CCNC(=O)[C@H](O)C(C)(C)COP(=O)([O-])OP(=O)([O-])OC[C@H]1O[C@@H](N2C=NC3=C2N=CN=C3N)[C@H](O)[C@@H]1OP(=O)([O-])[O-].NC(=O)C1=CC=C[N+]([C@@H]2O[C@H](COP(=O)([O-])OP(=O)([O-])OC[C@H]3O[C@@H](N4C=NC5=C4N=CN=C5N)[C@H](O)[C@@H]3O)[C@@H](O)[C@H]2O)=C1>>CCCCC/C=C\C/C=C\C/C=C\C/C=C\CCCC(=O)CC(=O)SCCNC(=O)CCNC(=O)[C@H](O)C(C)(C)COP(=O)([O-])OP(=O)([O-])OC[C@H]1O[C@@H](N2C=NC3=C2N=CN=C3N)[C@H](O)[C@@H]1OP(=O)([O-])[O-].NC(=O)C1=CN([C@@H]2O[C@H](COP(=O)([O-])OP(=O)([O-])OC[C@H]3O[C@@H](N4C=NC5=C4N=CN=C5N)[C@H](O)[C@@H]3O)[C@@H](O)[C@H]2O)C=CC1.[H+]
Status: preliminary, chemically balanced.
Comment: Inferred from experimental evidence in parent RHEA:78935.
Specific form of: a long-chain (3R)-hydroxyacyl-CoA + NAD(+) = a long-chain 3-oxo-fatty acyl-CoA + NADH + H(+) (RHEA:78935)

Enzymes curated in Swiss-Prot (3 proteins, 3 organisms):
- Homo sapiens (Human): HSD17B4, Peroxisomal multifunctional enzyme type 2 (P51659; physiological direction left-to-right; curator inference; PMID:11734571, PMID:15060085)
- Mus musculus (Mouse): Hsd17b4, Peroxisomal multifunctional enzyme type 2 (P51660; physiological direction left-to-right; by similarity)
- Rattus norvegicus (Rat): Hsd17b4, Peroxisomal multifunctional enzyme type 2 (P97852; physiological direction left-to-right; by similarity)

Literature: PMID:35951481
